Reaction: UTP + RNA <-> Diphosphate + RNA-3'-uridine ribonucleotide (SABIO-RK)

Homo sapiens: RNA uridylyltransferase (EC 2.7.7.52), TUT1 (Q9H6E5). Source: Crystal structures of U6 snRNA- specific terminal uridylyltransferase (PMID 28589955).
  UTP + RNA => Diphosphate + RNA-3'-uridine ribonucleotide
  RNA + UTP => RNA-3'-uridine ribonucleotide + Diphosphate